APPBP2 (Homo sapiens): relations recorded in Comparative Toxicogenomics Database
This database curates links between chemicals and genes. Its gene-to-gene pairs are inferred by rule, often only because both genes are linked to the same chemical, so the cited papers may not show a direct effect.

APPBP2 has its expression controlled by NOG [PMID 27188386].
APPBP2 is affected by 17beta-hydroxy-17-methylestra-4,9,11-trien-3-one [PMID 16751804]; 17beta-hydroxy-5alpha-androstan-3-one [PMID 29581250]; CGP 52608 [PMID 28238834]; FR900359 [PMID 37730182]; Lactic Acid [PMID 30851411]; N(alpha)-methyl-L-tryptophan [PMID 31054353]; Resveratrol [PMID 23557933]; Selenium [PMID 19244175]; Vitamin E [PMID 19244175]; benzo[a]pyrene [PMID 19770486, 26238291]; benzo[a]pyrene diol epoxide I [PMID 26238291]; bisphenol A [PMID 25181051, 29275510]; butanal [PMID 26079696]; cadmium atom [PMID 35301059]; calcitriol [PMID 21592394]; cobalt dichloride [PMID 19376846]; colforsin daropate hydrochloride [PMID 16751804]; copper(II) sulfate [PMID 19549813]; dicrotophos [PMID 28302478]; dorsomorphin [PMID 27188386]; doxorubicin [PMID 29803840]; ethyl methanesulfonate [PMID 23649840]; iron dichloride [PMID 35984750]; methyl methanesulfonate [PMID 23649840]; naphthoquinone [PMID 23811387].
APPBP2 is affected by paracetamol [PMID 21420995]; silicon dioxide [PMID 25895662]; sodium arsenite [PMID 28595984, 30528433, 34032870]; sunitinib [PMID 31533062]; testosterone [PMID 21592394]; trichostatin A [PMID 24935251, 26272509, 27188386]; valproic acid [PMID 24935251, 28001369].
APPBP2 is in a complex with RORA.